Reaction: Formylmethanofuran + 5,6,7,8-Tetrahydromethanopterin <-> Methanofuran + 5-Formyl-5,6,7,8-tetrahydromethanopterin (SABIO-RK)